1-(4-hydroxyiminomethylpyridinium)-3-(carbamoylpyridinium) propane dibromide
Electrophorus electricus, Comparative Toxicogenomics Database, MeSH C481758

Interactions in context:
- 1-(4-hydroxyiminomethylpyridinium)-3-(carbamoylpyridinium) propane dibromide inhibits the reaction [Isoflurophate results in decreased activity of ACHE protein] (PMID 24065055)
- 1-(4-hydroxyiminomethylpyridinium)-3-(carbamoylpyridinium) propane dibromide inhibits the reaction [Paraoxon results in decreased activity of ACHE protein] (PMID 24065055)
